Pathway figure: DNA resection-dependent regulation of DSB repair pathway choice by CDKs (cyclin-dependent kinases)
Paper: Methods Favoring Homology-Directed Repair Choice in Response to CRISPR/Cas9 Induced-Double Strand Breaks. Han Yang, et al. Int J Mol Sci. 2020 Sep;21(18):6461. PMC7555059, F3
Automatic matches of the figure's words to Homo sapiens gene names (unchecked): WARS1, CDKL1, CDKL2, CDKL3, CDKL4, CDKL5, CDK3, CDK4, CDK5, CDK6, CDK7, CDK8, CDK9, CDK10, CDK11A, CDK11B, CDK12, CDK13, CDK14, CDK15, CDK16, CDK17, CDK18, CDK19, CDK20, CDK1, CDK2, HELB, MRE11, NBN, RAD50, WDCP, XRCC5, GATA3, MLIP, AK6

Caption: DNA resection-dependent regulation of DSB repair pathway choice by CDKs (cyclin-dependent kinases). CDKs activities arise from S phase and progresses in G2 and M phases, promoting the DNA resection through phosphorylation of multiple substrates, such as CtIP (C-terminal-binding protein interacting protein), MRN (MRE11-RAD50-NBS1)), HELB (helicase B), RECQL4 (ATP-dependent DNA helicase Q4) and Exo1 (exonuclease 1).
